BBX: innate immunity interactions
Curated in InnateDB. Organism: Homo sapiens.

- APP physically associates with BBX (physical association). protein array, PMID 21832049